Organism: Leptospira borgpetersenii serovar Hardjo-bovis (strain JB197)

Sub-pathway: chorismate from D-erythrose 4-phosphate and phosphoenolpyruvate
Step 4 of 7: Shikimate dehydrogenase (NADP(+)), gene aroE (LBJ_2329), UniProt Q04QM3, EC 1.1.1.25
  shikimate + NADP(+) = 3-dehydroshikimate + NADPH + H(+) [RHEA:17737]
  Function: Involved in the biosynthesis of the chorismate, which leads to the biosynthesis of aromatic amino acids. Catalyzes the reversible NADPH linked reduction of 3-dehydroshikimate (DHSA) to yield shikimate (SA).
  Evidence for the pathway: by sequence model
Step 5 of 7: Shikimate kinase, gene aroK (LBJ_4105), UniProt Q04NM2, EC 2.7.1.71
  shikimate + ATP = 3-phosphoshikimate + ADP + H(+) [RHEA:13121]
  Cofactors: Mg(2+)
  Location: Cytoplasm
  Function: Catalyzes the specific phosphorylation of the 3-hydroxyl group of shikimic acid using ATP as a cosubstrate.
  Evidence for the pathway: by sequence model
Step 6 of 7: 3-phosphoshikimate 1-carboxyvinyltransferase, gene aroA (LBJ_0934), UniProt Q04U42, EC 2.5.1.19
  3-phosphoshikimate + phosphoenolpyruvate => 5-O-(1-carboxyvinyl)-3-phosphoshikimate + phosphate [RHEA:21256]
  Location: Cytoplasm
  Evidence for the pathway: by sequence model
Step 7 of 7: Chorismate synthase, gene aroC (LBJ_0136), UniProt Q04W40, EC 4.2.3.5
  5-O-(1-carboxyvinyl)-3-phosphoshikimate = chorismate + phosphate [RHEA:21020]
  Cofactors: FMNH2
  Function: Catalyzes the anti-1,4-elimination of the C-3 phosphate and the C-6 proR hydrogen from 5-enolpyruvylshikimate-3-phosphate (EPSP) to yield chorismate, which is the branch point compound that serves as the starting substrate for the three terminal pathways of aromatic amino acid biosynthesis. This reaction introduces a second double bond into the aromatic ring system.
  Evidence for the pathway: by sequence model

Pathway: chorismate biosynthesis (metabolic intermediate biosynthesis) in Leptospira borgpetersenii serovar Hardjo-bovis (strain JB197).
